superpathway of gibberellin biosynthesis (part 3 of 4)

Organisms with evidence: Arabidopsis thaliana
Source: PlantCyc 17.0

Reaction steps (part 3 of 4):
16. gibberellin A24 + 2-oxoglutarate + dioxygen => H+ + gibberellin A25 + CO2 + succinate (EC 1.14.11; RXN1F-99)
   enzyme: gibberellin 20-oxidase [Arabidopsis thaliana], encoded by GA20ox2 (AT5G51810); evidence: PMID 7630935. Note: The isoform GA20OX2 of Arabidopsis thaliana gibberellin 20-oxidase (GA 20-oxidase) was expressed in E. coli. The bacterial cell lysate containing the recombinant GA 20-oxidase converts GA12 mostly into GA9 with only minute amounts of GA15, GA24 and GA25. Additionally, GA20X2 was able to use GA53 as substrate albeit with lesser efficiency. Nonetheless when GA53 was used as substrate, only GA44 was detected as a product of the reaction. This is in contrast to the activity of Pisum sativum gibberellin 20-oxidase, which could convert GA53 into several gibberellins of the early 13-hydroxylation branch of the gibberellin biosynthesis pathway. At the time of this review, this enzyme has not been further characterized.
   enzyme: gibberellin 20-oxidase [Arabidopsis thaliana], encoded by GA20ox1 (AT4G25420); evidence: PMID 7630935, 2236013. Note: The isoform GA20OX1 of Arabidopsis thaliana gibberellin 20-oxidase (GA 20-oxidase) was expressed in E. coli. The bacterial cell lysate containing the recombinant GA 20-oxidase could convert GA12 mostly into GA15 and GA9 although GA24, as well as trace amounts of GA25. Additionally, GA20X1 was able to use GA53 as substrate albeit with lesser efficiency. Nonetheless when GA53 was used as substrate, only GA44 was detected as a product of the reaction. This is in contrast to the activity of Pisum sativum gibberellin 20-oxidase, which could convert GA53 into several gibberellins of the early 13-hydroxylation branch of the gibberellin biosynthesis pathway. At the time of this review, this enzyme has not been further characterized.
   enzyme: gibberellin 20-oxidase [Arabidopsis thaliana], encoded by GA20ox3 (AT5G07200); evidence: PMID 7630935. Note: The isoform GA20OX3 of Arabidopsis thaliana gibberellin 20-oxidase (GA 20-oxidase) was expressed in E. coli. The bacterial cell lysate containing the recombinant GA 20-oxidase efficiently converts GA12 mostly into GA9 (95%) as well as small amounts of GA25 (5%). Unlike the two Arabidopsis GA 20-oxidase GA20OX1 and GA20OX2, no traces of GA15 GA24 were detected. Additionally, of the three Arabidopsis GA20X mentioned here, GA20OX3 was the only one that could convert GA53 relatively efficiently. The conversion of GA53 led to the production of GA44 as well as small amounts of GA19 and GA20. At the time of this review, this enzyme has not been further characterized.
   enzyme: gibberellin 20-oxidase [Cucurbita maxima], encoded by GA20ox; evidence: PMID 8078921, 7765793. Note: The gibberellin 20-oxidase encoded by the Cucurbita maxima GA20OX gene (isolated from a cDNA library of developing cotyledons) was expressed in E. coli. The bacterial cell lysate containing the recombinant GA 20-oxidase efficiently converts GA12 into GA15, GA24, and GA25, as well as GA53 into GA44, GA19 and GA17. The conversion of GA12 and GA53 led to a poor production of GA9 and GA20, respectively. This enzyme was purified to homogeneity and shown to require Fe2+, 2-oxoglutarate, and to have an absolute requirement for ascorbate, known to be involved in the reduction of FeOIII. Pumpkin GA 20-oxidase belongs to a class of plant dioxygenases.
   follows step 13
17. gibberellin A25 + 2-oxoglutarate + dioxygen => gibberellin A13 + succinate + CO2 (EC 1.14.11; RXN-6541)
   enzyme: gibberellin 3-oxidase [Cucurbita maxima], encoded by GA3ox1; evidence: PMID 9286114. Note: The gibberellin 2β,3β-hydroxylase (GA 2,3-OX) was first partially purified from the endosperm of Curcubita maxima. It was first demonstrated to allow the 3 -hydroxylation of GA15 into GA37, and was characterized as a 2-oxoglutarate-dependent GA 3 -hydroxylase, the activity of which was enhanced by the addition of ascorbate, Fe2+, DTT and catalase. Later, the gene encoding this protein was isolated from the endosperm of the same plant. This gene was expressed in E. coli. The recombinant gibberellin 3β-hydroxylase (GA3OX) present in the bacterial cell lysate was shown to have the 3β-hydroxylase activity previously reported with the native protein, but to also catalyze 2β-hydroxylations of GAs. Accordingly, the enzyme was renamed gibberellin 2 3 -hydroxylase. The bacterial cell lysate containing GA 2 3 -OX was used to assess the conversion efficiency of the protein towards a number of radiolabeled gibberellins (GAs). Of the various GAs tested GA15, GA24, GA25 and GA17 were found to be the best substrates for 3β-hydroxylation (GA12-aldehyde, GA12, GA9 and GA20 were also hydroxylated albeit less efficiently). Moreover, GA25, GA13, GA28 and GA4 (poorly) were 2β-hydroxylated. This demonstrates that Curcubita maxima gibberellin 2 3 -hydroxylase has a very broad susbtrate specificity. The recombinant enzyme, however, prefers substrates containing C20-alcohol, aldehyde or carboxylic acid groups, such as GA15, GA24, GA25, respectively. It catalyzes, at lower efficiency, the hydroxylation at position 2β of those GA precursors containing a C20-carboxylic acid group (GA25, GA13 and GA17). All other substrates, including C19 GAs, were only hydroxylated at the 3β position.
18. gibberellin A24 + 2-oxoglutarate + dioxygen => gibberellin A36 + succinate + CO2 (EC 1.14.11; RXN-6523)
   enzyme: gibberellin 3-oxidase [Cucurbita maxima], encoded by GA3ox1; evidence: PMID 9286114. Note: The gibberellin 2β,3β-hydroxylase (GA 2,3-OX) was first partially purified from the endosperm of Curcubita maxima. It was first demonstrated to allow the 3 -hydroxylation of GA15 into GA37, and was characterized as a 2-oxoglutarate-dependent GA 3 -hydroxylase, the activity of which was enhanced by the addition of ascorbate, Fe2+, DTT and catalase. Later, the gene encoding this protein was isolated from the endosperm of the same plant. This gene was expressed in E. coli. The recombinant gibberellin 3β-hydroxylase (GA3OX) present in the bacterial cell lysate was shown to have the 3β-hydroxylase activity previously reported with the native protein, but to also catalyze 2β-hydroxylations of GAs. Accordingly, the enzyme was renamed gibberellin 2 3 -hydroxylase. The bacterial cell lysate containing GA 2 3 -OX was used to assess the conversion efficiency of the protein towards a number of radiolabeled gibberellins (GAs). Of the various GAs tested GA15, GA24, GA25 and GA17 were found to be the best substrates for 3β-hydroxylation (GA12-aldehyde, GA12, GA9 and GA20 were also hydroxylated albeit less efficiently). Moreover, GA25, GA13, GA28 and GA4 (poorly) were 2β-hydroxylated. This demonstrates that Curcubita maxima gibberellin 2 3 -hydroxylase has a very broad susbtrate specificity. The recombinant enzyme, however, prefers substrates containing C20-alcohol, aldehyde or carboxylic acid groups, such as GA15, GA24, GA25, respectively. It catalyzes, at lower efficiency, the hydroxylation at position 2β of those GA precursors containing a C20-carboxylic acid group (GA25, GA13 and GA17). All other substrates, including C19 GAs, were only hydroxylated at the 3β position.
   enzyme: gibberellin 3-oxidase [Arabidopsis thaliana], encoded by GA3ox1 (AT1G15550); evidence: PMID 2236013, 9625708. Note: The GA4 gene was isolated from floral apices of the ga1-2 mutant of Arabidopsis thaliana L. Heynh. This gene was shown to encode a gibberellin 3β-hydroxylase (GA3OX). The recombinant GA 3β-oxidase was expressed in E. coli, the bacterial cell lysates of which was used to assess the conversion efficiency of the protein towards a number of radiolabeled gibberellins (GAs). Of the various GAs tested GA9 was the preferred substrate, which is consistent with the predominance of non-13-hydroxylated GAs in Arabidopsis. GA3OX was also shown to efficiently convert GA20 and to a lesser extent GA15, GA24 and GA44. Interestingly, the closed lactone form of GA15 was hydroxylated almost as efficiently as GA20 (see reaction gibberellin A15 (closed lactone form) + dioxygen + 2-oxoglutarate => gibberellin A37 (closed lactone form) + succinate + CO2), while the open lactone was a poor substrate. In general, C19-GAs are much better substrates for GA3OX than C19-GAs.
   follows step 13
[gibberellin biosynthesis III (early C-13 hydroxylation)]
19. gibberellin A12 + a reduced [NADPH-hemoprotein reductase] + dioxygen => gibberellin A53 + an oxidized [NADPH-hemoprotein reductase] + H2O (EC 1.14.14; RXN1F-143)
   enzyme: gibberellin C13 oxidase [Oryza sativa], encoded by CYP714B1; evidence: PMID 23319637, 16160850. Note: CYP714B1 is a member of the cytochrome P450 family of enzymes that catalyzes the formation of GA53 (gibberellin A53) from gibberellin A12 in the first committed step of the early C13 hydroxylation gibberellin biosynthesis pathway. When this recombinant His-tagged protein is tested against several other potential gibberellins and gibberellin precursors, including ent-kaurenoic acid, gibberellin A9, and gibberellin A4, using the same yeast microsomal fraction assay CYP714B1 shows no activity. A closely related enzyme, CYP714B2, catalyzes the same reaction in rice and a cyp714b1 cyb714b2 double mutant has reduced levels of several GA compounds found downstream of GA12 in the early C13 hydroxylation gibberellin biosynthesis pathway, including gibberellin A53 and the bioactive gibberellin A1. It also has increased levels of the compounds produced in an alternative non-C13 hydroxylation pathway, including gibberellin A9 and gibberellin A4. However, some 13-hydroxylated GAs can be detected in this double mutant, suggesting that additional enzymes might also catalyze gibberellin C13 oxidation in rice. This is further supported by the observation of soluble gibberellin 13-oxidase activity in other plant species [PMID 16664991] while CYP714B1 is expected to be a membrane-bound protein. In addition, there is some evidence of multifunctional GA-metabolizing enzymes that have weak C13-oxidase activity, such as TaGA3ox2 in wheat. CYP714B1 transcript levels increase following treatment with the bioactive GAs gibberellin A4 and gibberellin A3.
   enzyme: gibberellin C13 oxidase [Oryza sativa], encoded by CYP714B2; evidence: PMID 23319637, 16160850. Note: CYP714B2 is a member of the cytochrome P450 family of enzymes that catalyzes the formation of GA53 (gibberellin A53) from gibberellin A12 in the first committed step of the early C13 hydroxylation gibberellin biosynthesis pathway. When this recombinant His-tagged protein is tested against several other potential gibberellins and gibberellin precursors, including ent-kaurenoic acid, gibberellin A9, and gibberellin A4, using the same sf9 microsomal fraction assay, CYP714B2 shows no activity. A closely related enzyme, CYP714B1, catalyzes the same reaction in rice and a cyp714b1 cyb714b2 double mutant has reduced levels of several GA compounds found downstream of GA12 in the early C13 hydroxylation gibberellin biosynthesis pathway, including gibberellin A53 and the bioactive gibberellin A1. It also has increased levels of the compounds produced in an alternative non-C13 hydroxylation pathway, including gibberellin A9 and gibberellin A4. However, some 13-hydroxylated GAs can be detected in this double mutant, suggesting that additional enzymes might also catalyze gibberellin C13 oxidation in rice. This is further supported by the observation of soluble gibberellin 13-oxidase activity in other plant species [PMID 16664991] while CYP714B2 is expected to be a membrane-bound protein. In addition, there is some evidence of multifunctional GA-metabolizing enzymes that have weak C13-oxidase activity, such as TaGA3ox2 in wheat. CYP714B2 transcript levels increase following treatment with the bioactive GAs gibberellin A4 and gibberellin A3. The full-length sequence of this protein has not yet been deposited at UniProt, but, it can be found at the RAPDB website. CYP714B2 is predicted to have 532 amino acids.
20. gibberellin A53 + 2-oxoglutarate + dioxygen => gibberellin44 (open lactone form) + CO2 + succinate (EC 1.14.11; RXN1F-167)
   enzyme: gibberellin 20-oxidase [Arabidopsis thaliana], encoded by GA20ox2 (AT5G51810); evidence: PMID 7630935. Note: The isoform GA20OX2 of Arabidopsis thaliana gibberellin 20-oxidase (GA 20-oxidase) was expressed in E. coli. The bacterial cell lysate containing the recombinant GA 20-oxidase converts GA12 mostly into GA9 with only minute amounts of GA15, GA24 and GA25. Additionally, GA20X2 was able to use GA53 as substrate albeit with lesser efficiency. Nonetheless when GA53 was used as substrate, only GA44 was detected as a product of the reaction. This is in contrast to the activity of Pisum sativum gibberellin 20-oxidase, which could convert GA53 into several gibberellins of the early 13-hydroxylation branch of the gibberellin biosynthesis pathway. At the time of this review, this enzyme has not been further characterized.
   enzyme: gibberellin 20-oxidase [Cucurbita maxima], encoded by GA20ox2; evidence: PMID 16126862. Note: The gibberellin 20-oxidase encoded by the Cucurbita maxima GA20OX2 gene (isolated from a cDNA library derived from root tips treated with the gibberellin biosynthesis inhibitor LAB150978) was expressed in E. coli The bacterial cell lysate containing the recombinant multifunctional GA 20-oxidase efficiently catalyzed the successive steps of conversion of GA12 to GA9 via GA24, as well as GA14 to GA4, and GA53 to GA20 via GA44.
   enzyme: gibberellin 20-oxidase [Arabidopsis thaliana], encoded by GA20ox1 (AT4G25420); evidence: PMID 7630935, 2236013. Note: The isoform GA20OX1 of Arabidopsis thaliana gibberellin 20-oxidase (GA 20-oxidase) was expressed in E. coli. The bacterial cell lysate containing the recombinant GA 20-oxidase could convert GA12 mostly into GA15 and GA9 although GA24, as well as trace amounts of GA25. Additionally, GA20X1 was able to use GA53 as substrate albeit with lesser efficiency. Nonetheless when GA53 was used as substrate, only GA44 was detected as a product of the reaction. This is in contrast to the activity of Pisum sativum gibberellin 20-oxidase, which could convert GA53 into several gibberellins of the early 13-hydroxylation branch of the gibberellin biosynthesis pathway. At the time of this review, this enzyme has not been further characterized.
   enzyme: gibberellin 20-oxidase [Arabidopsis thaliana], encoded by GA20ox3 (AT5G07200); evidence: PMID 7630935. Note: The isoform GA20OX3 of Arabidopsis thaliana gibberellin 20-oxidase (GA 20-oxidase) was expressed in E. coli. The bacterial cell lysate containing the recombinant GA 20-oxidase efficiently converts GA12 mostly into GA9 (95%) as well as small amounts of GA25 (5%). Unlike the two Arabidopsis GA 20-oxidase GA20OX1 and GA20OX2, no traces of GA15 GA24 were detected. Additionally, of the three Arabidopsis GA20X mentioned here, GA20OX3 was the only one that could convert GA53 relatively efficiently. The conversion of GA53 led to the production of GA44 as well as small amounts of GA19 and GA20. At the time of this review, this enzyme has not been further characterized.
   enzyme: gibberellin 20-oxidase [Oryza sativa], encoded by SD1; evidence: PMID 11961544. Note: The Oryza sativa SD1 gene encodes for a gibberellin (GA) 20-oxidase (OsGA20ox-2), which catalyzes the successive oxidation of GA53 to GA20 via GA44 and GA19. Rice sd1 seedlings deficient in OsGA20ox-2 were shown to be depleted of the GA20 intermediate while accumulating GA53.
   enzyme: gibberellin 20-oxidase [Triticum aestivum], encoded by GA20ox1D; evidence: PMID 16160850. Note: The Triticum aestivum (wheat) GA20ox1 gene encodes for a gibberellin (GA) 20-oxidase (TaGA20OX1). Cell lysates of E.coli expressing GA20ox1 could catalyze the 20-oxidation of primarily GA12 and GA53. However, more detailed investigation of the enzyme's activity showed it could used GA15, GA44, GA24 and GA19 as substrates, albeit with a much reduced efficiency. The enzyme was purified and shown to have Km and Vmax values of 0.07 μM and 13.8 nmol.min^-1.ml^-1 (GA12), 0.06 μM and 8.7 nmol.min^-1.ml^-1 (GA53), 0.37 μM and 11.4 nmol.min^-1.ml^-1 (GA15), 3.99 μM and 80 nmol.min^-1.ml^-1 (GA44), 0.82 μM and 87.7 nmol.min^-1.ml^-1 (GA24) and 8.64 μM and 69 nmol.min^-1.ml^-1 (GA19). Two more isoforms of this enzyme encoded by G-9058 and G-9059 have been said to have the same activity.
   enzyme: gibberellin 20-oxidase [Pisum sativum], encoded by GA20ox; evidence: PMID 9154988. Note: An isoform of Pisum sativum GA 20-oxidase was expressed in E. coli. The bacterial cell lysate containing the recombinant GA 20-oxidase could convert GA12 into GA15, GA24 and GA9, as well as GA53 into GA44, GA19 and GA20. Interestingly PsGA 20-oxidase was able to convert both GA12 and GA53 very efficiently in contrast to Arabidopsis and pumpkin GA 20-oxidases which preferentially convert GA12. The high activity of GA 20-oxidases with GA53 may be related to the fact that, contrary to Arabidopsis, pea produces mainly 13-hydroxylated GAs, indicating that early 13-hydroxylation is the predominant pathway (although this is not necessarily true in all tissue types). At the time of this review, this enzyme has not been further characterized.
   enzyme: gibberellin 20-oxidase [Cucurbita maxima], encoded by GA20ox; evidence: PMID 8078921, 7765793. Note: The gibberellin 20-oxidase encoded by the Cucurbita maxima GA20OX gene (isolated from a cDNA library of developing cotyledons) was expressed in E. coli. The bacterial cell lysate containing the recombinant GA 20-oxidase efficiently converts GA12 into GA15, GA24, and GA25, as well as GA53 into GA44, GA19 and GA17. The conversion of GA12 and GA53 led to a poor production of GA9 and GA20, respectively. This enzyme was purified to homogeneity and shown to require Fe2+, 2-oxoglutarate, and to have an absolute requirement for ascorbate, known to be involved in the reduction of FeOIII. Pumpkin GA 20-oxidase belongs to a class of plant dioxygenases.
21. gibberellin44 (open lactone form) + 2-oxoglutarate + dioxygen => H2O + gibberellin A19 + succinate + CO2 (EC 1.14.11.12; RXN1F-168)
   enzyme: gibberellin 20-oxidase [Cucurbita maxima], encoded by GA20ox2; evidence: PMID 16126862. Note: The gibberellin 20-oxidase encoded by the Cucurbita maxima GA20OX2 gene (isolated from a cDNA library derived from root tips treated with the gibberellin biosynthesis inhibitor LAB150978) was expressed in E. coli The bacterial cell lysate containing the recombinant multifunctional GA 20-oxidase efficiently catalyzed the successive steps of conversion of GA12 to GA9 via GA24, as well as GA14 to GA4, and GA53 to GA20 via GA44.
   enzyme: gibberellin 20-oxidase [Arabidopsis thaliana], encoded by GA20ox1 (AT4G25420); evidence: PMID 7630935, 2236013. Note: The isoform GA20OX1 of Arabidopsis thaliana gibberellin 20-oxidase (GA 20-oxidase) was expressed in E. coli. The bacterial cell lysate containing the recombinant GA 20-oxidase could convert GA12 mostly into GA15 and GA9 although GA24, as well as trace amounts of GA25. Additionally, GA20X1 was able to use GA53 as substrate albeit with lesser efficiency. Nonetheless when GA53 was used as substrate, only GA44 was detected as a product of the reaction. This is in contrast to the activity of Pisum sativum gibberellin 20-oxidase, which could convert GA53 into several gibberellins of the early 13-hydroxylation branch of the gibberellin biosynthesis pathway. At the time of this review, this enzyme has not been further characterized.
   enzyme: gibberellin 20-oxidase [Arabidopsis thaliana], encoded by GA20ox3 (AT5G07200); evidence: PMID 7630935. Note: The isoform GA20OX3 of Arabidopsis thaliana gibberellin 20-oxidase (GA 20-oxidase) was expressed in E. coli. The bacterial cell lysate containing the recombinant GA 20-oxidase efficiently converts GA12 mostly into GA9 (95%) as well as small amounts of GA25 (5%). Unlike the two Arabidopsis GA 20-oxidase GA20OX1 and GA20OX2, no traces of GA15 GA24 were detected. Additionally, of the three Arabidopsis GA20X mentioned here, GA20OX3 was the only one that could convert GA53 relatively efficiently. The conversion of GA53 led to the production of GA44 as well as small amounts of GA19 and GA20. At the time of this review, this enzyme has not been further characterized.
   enzyme: gibberellin 20-oxidase [Oryza sativa], encoded by SD1; evidence: PMID 11961544. Note: The Oryza sativa SD1 gene encodes for a gibberellin (GA) 20-oxidase (OsGA20ox-2), which catalyzes the successive oxidation of GA53 to GA20 via GA44 and GA19. Rice sd1 seedlings deficient in OsGA20ox-2 were shown to be depleted of the GA20 intermediate while accumulating GA53.
   enzyme: gibberellin 20-oxidase [Triticum aestivum], encoded by GA20ox1D; evidence: PMID 16160850. Note: The Triticum aestivum (wheat) GA20ox1 gene encodes for a gibberellin (GA) 20-oxidase (TaGA20OX1). Cell lysates of E.coli expressing GA20ox1 could catalyze the 20-oxidation of primarily GA12 and GA53. However, more detailed investigation of the enzyme's activity showed it could used GA15, GA44, GA24 and GA19 as substrates, albeit with a much reduced efficiency. The enzyme was purified and shown to have Km and Vmax values of 0.07 μM and 13.8 nmol.min^-1.ml^-1 (GA12), 0.06 μM and 8.7 nmol.min^-1.ml^-1 (GA53), 0.37 μM and 11.4 nmol.min^-1.ml^-1 (GA15), 3.99 μM and 80 nmol.min^-1.ml^-1 (GA44), 0.82 μM and 87.7 nmol.min^-1.ml^-1 (GA24) and 8.64 μM and 69 nmol.min^-1.ml^-1 (GA19). Two more isoforms of this enzyme encoded by G-9058 and G-9059 have been said to have the same activity.
   enzyme: gibberellin 20-oxidase [Pisum sativum], encoded by GA20ox; evidence: PMID 9154988. Note: An isoform of Pisum sativum GA 20-oxidase was expressed in E. coli. The bacterial cell lysate containing the recombinant GA 20-oxidase could convert GA12 into GA15, GA24 and GA9, as well as GA53 into GA44, GA19 and GA20. Interestingly PsGA 20-oxidase was able to convert both GA12 and GA53 very efficiently in contrast to Arabidopsis and pumpkin GA 20-oxidases which preferentially convert GA12. The high activity of GA 20-oxidases with GA53 may be related to the fact that, contrary to Arabidopsis, pea produces mainly 13-hydroxylated GAs, indicating that early 13-hydroxylation is the predominant pathway (although this is not necessarily true in all tissue types). At the time of this review, this enzyme has not been further characterized.
   enzyme: gibberellin 20-oxidase [Cucurbita maxima], encoded by GA20ox; evidence: PMID 8078921, 7765793. Note: The gibberellin 20-oxidase encoded by the Cucurbita maxima GA20OX gene (isolated from a cDNA library of developing cotyledons) was expressed in E. coli. The bacterial cell lysate containing the recombinant GA 20-oxidase efficiently converts GA12 into GA15, GA24, and GA25, as well as GA53 into GA44, GA19 and GA17. The conversion of GA12 and GA53 led to a poor production of GA9 and GA20, respectively. This enzyme was purified to homogeneity and shown to require Fe2+, 2-oxoglutarate, and to have an absolute requirement for ascorbate, known to be involved in the reduction of FeOIII. Pumpkin GA 20-oxidase belongs to a class of plant dioxygenases.
22. gibberellin A19 + 2-oxoglutarate + dioxygen => H+ + gibberellin A20 + 2 CO2 + succinate (EC 1.14.11; RXN1F-169)
   enzyme: gibberellin 20-oxidase [Cucurbita maxima], encoded by GA20ox2; evidence: PMID 16126862. Note: The gibberellin 20-oxidase encoded by the Cucurbita maxima GA20OX2 gene (isolated from a cDNA library derived from root tips treated with the gibberellin biosynthesis inhibitor LAB150978) was expressed in E. coli The bacterial cell lysate containing the recombinant multifunctional GA 20-oxidase efficiently catalyzed the successive steps of conversion of GA12 to GA9 via GA24, as well as GA14 to GA4, and GA53 to GA20 via GA44.
   enzyme: gibberellin 20-oxidase [Arabidopsis thaliana], encoded by GA20ox1 (AT4G25420); evidence: PMID 7630935, 2236013. Note: The isoform GA20OX1 of Arabidopsis thaliana gibberellin 20-oxidase (GA 20-oxidase) was expressed in E. coli. The bacterial cell lysate containing the recombinant GA 20-oxidase could convert GA12 mostly into GA15 and GA9 although GA24, as well as trace amounts of GA25. Additionally, GA20X1 was able to use GA53 as substrate albeit with lesser efficiency. Nonetheless when GA53 was used as substrate, only GA44 was detected as a product of the reaction. This is in contrast to the activity of Pisum sativum gibberellin 20-oxidase, which could convert GA53 into several gibberellins of the early 13-hydroxylation branch of the gibberellin biosynthesis pathway. At the time of this review, this enzyme has not been further characterized.
   enzyme: gibberellin 20-oxidase [Arabidopsis thaliana], encoded by GA20ox3 (AT5G07200); evidence: PMID 7630935. Note: The isoform GA20OX3 of Arabidopsis thaliana gibberellin 20-oxidase (GA 20-oxidase) was expressed in E. coli. The bacterial cell lysate containing the recombinant GA 20-oxidase efficiently converts GA12 mostly into GA9 (95%) as well as small amounts of GA25 (5%). Unlike the two Arabidopsis GA 20-oxidase GA20OX1 and GA20OX2, no traces of GA15 GA24 were detected. Additionally, of the three Arabidopsis GA20X mentioned here, GA20OX3 was the only one that could convert GA53 relatively efficiently. The conversion of GA53 led to the production of GA44 as well as small amounts of GA19 and GA20. At the time of this review, this enzyme has not been further characterized.
   enzyme: gibberellin 20-oxidase [Oryza sativa], encoded by SD1; evidence: PMID 11961544. Note: The Oryza sativa SD1 gene encodes for a gibberellin (GA) 20-oxidase (OsGA20ox-2), which catalyzes the successive oxidation of GA53 to GA20 via GA44 and GA19. Rice sd1 seedlings deficient in OsGA20ox-2 were shown to be depleted of the GA20 intermediate while accumulating GA53.
   enzyme: gibberellin 20-oxidase [Triticum aestivum], encoded by GA20ox1D; evidence: PMID 16160850. Note: The Triticum aestivum (wheat) GA20ox1 gene encodes for a gibberellin (GA) 20-oxidase (TaGA20OX1). Cell lysates of E.coli expressing GA20ox1 could catalyze the 20-oxidation of primarily GA12 and GA53. However, more detailed investigation of the enzyme's activity showed it could used GA15, GA44, GA24 and GA19 as substrates, albeit with a much reduced efficiency. The enzyme was purified and shown to have Km and Vmax values of 0.07 μM and 13.8 nmol.min^-1.ml^-1 (GA12), 0.06 μM and 8.7 nmol.min^-1.ml^-1 (GA53), 0.37 μM and 11.4 nmol.min^-1.ml^-1 (GA15), 3.99 μM and 80 nmol.min^-1.ml^-1 (GA44), 0.82 μM and 87.7 nmol.min^-1.ml^-1 (GA24) and 8.64 μM and 69 nmol.min^-1.ml^-1 (GA19). Two more isoforms of this enzyme encoded by G-9058 and G-9059 have been said to have the same activity.
   enzyme: gibberellin 20-oxidase [Pisum sativum], encoded by GA20ox; evidence: PMID 9154988. Note: An isoform of Pisum sativum GA 20-oxidase was expressed in E. coli. The bacterial cell lysate containing the recombinant GA 20-oxidase could convert GA12 into GA15, GA24 and GA9, as well as GA53 into GA44, GA19 and GA20. Interestingly PsGA 20-oxidase was able to convert both GA12 and GA53 very efficiently in contrast to Arabidopsis and pumpkin GA 20-oxidases which preferentially convert GA12. The high activity of GA 20-oxidases with GA53 may be related to the fact that, contrary to Arabidopsis, pea produces mainly 13-hydroxylated GAs, indicating that early 13-hydroxylation is the predominant pathway (although this is not necessarily true in all tissue types). At the time of this review, this enzyme has not been further characterized.
